MNXR171754: reaction in the MetaNetX namespace

Reaction: alpha-D-galactose 6-phosphate + NADP(+) = 3 H(+) + NADPH + 6-phospho-D-galactono-1,5-lactone
Mass and charge balanced.

The same reaction in each source database:
- Rhea 62072: D-galactose 6-phosphate + NADP(+) = 6-phospho-D-galactono-1,5-lactone + NADPH + H(+)
